Perfadex
Rattus norvegicus, Comparative Toxicogenomics Database, MeSH C070005

Perfadex results in increased expression of protein:
- Ifng (PMID 22745725)

Perfadex results in decreased expression of protein:
- Il6 (PMID 22745725)

Interactions in context:
- deguelin inhibits the reaction [Perfadex results in increased expression of IFNG protein] (PMID 22745725)
- deguelin inhibits the reaction [Perfadex results in decreased expression of IL6 protein] (PMID 22745725)
